Organism: Homo sapiens
Source: DIANA-TarBase

Experimentally supported targets (84):
- LRR1 (leucine rich repeat protein 1)
- LUZP1 (leucine zipper protein 1)
- CDS2 (CDP-diacylglycerol synthase 2)
- ZNF320 (zinc finger protein 320)
- DCTN4 (dynactin subunit 4)
- CAND1 (cullin associated and neddylation dissociated 1)
- SAMD8 (sterile alpha motif domain containing 8)
- EIF4A1 (eukaryotic translation initiation factor 4A1)
- KIAA1191 (KIAA1191)
- MAP1B (microtubule associated protein 1B)
- ARID5B (AT-rich interaction domain 5B)
- SNTB2 (syntrophin beta 2)
- ATP2B1 (ATPase plasma membrane Ca2+ transporting 1)
- EDRF1 (erythroid differentiation regulatory factor 1)
- MBNL1 (muscleblind like splicing regulator 1)
- FBXO33 (F-box protein 33)
- LINC03040 (long independently transcribed non-coding RNA 3040)
- PRDM2 (PR/SET domain 2)
- ARL5B (ARF like GTPase 5B)
- SC5D (sterol-C5-desaturase)
- HIVEP2 (HIVEP zinc finger 2)
- DCAF16 (DDB1 and CUL4 associated factor 16)
- SAR1A (secretion associated Ras related GTPase 1A)
- RERE (arginine-glutamic acid dipeptide repeats)
- ZNF264 (zinc finger protein 264)
- MED13 (mediator complex subunit 13)
- SEC24D (SEC24 homolog D, COPII component)
- PAK1IP1 (PAK1 interacting protein 1)
- CAPZA1 (capping actin protein of muscle Z-line subunit alpha 1)
- PPIP5K2 (diphosphoinositol pentakisphosphate kinase 2)
- HMG20A (high mobility group 20A)
- HNRNPU (heterogeneous nuclear ribonucleoprotein U)
- TNFAIP8 (TNF alpha induced protein 8)
- ZNF548 (zinc finger protein 548)
- RC3H2 (ring finger and CCCH-type domains 2)
- PCLAF (PCNA clamp associated factor)
- REV3L (REV3 like, DNA directed polymerase zeta catalytic subunit)
- NFAT5 (nuclear factor of activated T cells 5)
- PNRC1 (proline rich nuclear receptor coactivator 1)
- BTBD7 (BTB domain containing 7)
- PHC3 (polyhomeotic homolog 3)
- XPO1 (exportin 1)
- RAB3D (RAB3D, member RAS oncogene family)
- PAN3 (poly(A) specific ribonuclease subunit PAN3)
- LAMP2 (lysosome associated membrane protein 2)
- PTPN11 (protein tyrosine phosphatase non-receptor type 11)
- SAMSN1 (SAM domain, SH3 domain and nuclear localization signals 1)
- CCNE1 (cyclin E1)
- ARF4 (ARF GTPase 4)
- RAB30 (RAB30, member RAS oncogene family)
- NAA30 (N-alpha-acetyltransferase 30, NatC catalytic subunit)
- TAB3 (TGF-beta activated kinase 1 (MAP3K7) binding protein 3)
- CHD2 (chromodomain helicase DNA binding protein 2)
- SAMD9L (sterile alpha motif domain containing 9 like)
- RTKN2 (rhotekin 2)
- TP53I3 (tumor protein p53 inducible protein 3)
- DENND4A (DENN domain containing 4A)
- CEP120 (centrosomal protein 120)
- PUM2 (pumilio RNA binding family member 2)
- SFXN1 (sideroflexin 1)
- CREBL2 (cAMP responsive element binding protein like 2)
- SEPTIN2 (septin 2)
- BRWD3 (bromodomain and WD repeat domain containing 3)
- RDX (radixin)
- ATP6V1A (ATPase H+ transporting V1 subunit A)
- EP400 (E1A binding protein p400)
- PTP4A1 (protein tyrosine phosphatase 4A1)
- BCLAF1 (BCL2 associated transcription factor 1)
- LMNB2 (lamin B2)
- SH2B3 (SH2B adaptor protein 3)
- ARIH1 (ariadne RBR E3 ubiquitin protein ligase 1)
- PXK (PX domain containing serine/threonine kinase like)
- FBXO38 (F-box protein 38)
- CBX6 (chromobox 6)
- TRIM22 (tripartite motif containing 22)
- NAA60 (N-alpha-acetyltransferase 60, NatF catalytic subunit)
- RASGRP3 (RAS guanyl releasing protein 3)
- NAF1 (nuclear assembly factor 1 ribonucleoprotein)
- ZNF460 (zinc finger protein 460)
- CCNG2 (cyclin G2)
- RNF19A (ring finger protein 19A, RBR E3 ubiquitin protein ligase)
- MAPK1IP1L (mitogen-activated protein kinase 1 interacting protein 1 like)
- TNRC6A (trinucleotide repeat containing adaptor 6A)
- CDK6 (cyclin dependent kinase 6)

microRNA: hsa-miR-1246
